Kinetic measurements of one enzymatic reaction
Escherichia coli: glutamate 5-kinase (EC 2.7.2.11), proB (P0A7B5). Source: Fructose-6-phosphate and AMP; effectors of proline biosynthesis in Escherichia coli (PMID 4912201).
  - forward direction; inhibited by D-Fructose 6-phosphate, AMP; concentration(L-Glutamate) 0.1 M, concentration(ATP) 0 to 0.007 M, Km(ATP) 0.003 M
Escherichia coli: glutamate 5-kinase (EC 2.7.2.11), proB (P0A7B5). Source: Purification and characteristics of a gamma-glutamyl kinase involved in Escherichia coli proline biosynthesis (PMID 6319365).
  - forward direction
  - forward direction; rate law Michaelis-Menten; recombinant; 22 °C; concentration(L-Glutamate) 0.05 M, Km(ATP) 0.0005 M, concentration(ATP) 0 to 0.005 M
  - forward direction; inhibited by ADP
  - forward direction; inhibited by ADP; rate law Competitive inhibition; recombinant; 22 °C; Ki(ADP) 6e-05 M
  - forward direction; inhibited by L-Proline
  - forward direction; inhibited by 3,4-Dehydro-L-proline
Leishmania donovani: glutamate 5-kinase (EC 2.7.2.11), G5K (A0A0R6Y3I5). Source: Characterisation of a putative glutamate 5-kinase from Leishmania donovani (PMID 29777624).
  - forward direction; cofactor Mg2+; rate law Michaelis-Menten; recombinant; 25 °C; kcat 11.7 ± 0.3 s^-1, concentration(ATP) 0 to 0.01 M, kcat/Km(ATP) 1.95e+04 M^-1 s^-1, Km(ATP) 0.0006 ± 7e-05 M, concentration(Mg2+) 0.005 M, concentration(L-Glutamate) 0.15 M, concentration(unknown compound) 0.00075 mg/ml
  - forward direction; cofactor Mg2+; rate law Michaelis-Menten; recombinant; 25 °C; concentration(ATP) 0.005 M, kcat 12.8 ± 0.3 s^-1, concentration(Mg2+) 0.005 M, concentration(L-Glutamate) 0 to 0.15 M, kcat/Km(L-Glutamate) 1280 M^-1 s^-1, Km(L-Glutamate) 0.01 ± 0.0007 M, concentration(unknown compound) 0.00075 mg/ml
  - forward direction; cofactor Mg2+; rate law Substrate inhibition; recombinant; 25 °C; concentration(unknown compound) 0.00075 mg/ml, concentration(Mg2+) 0 to 0.08 M, Km(Mg2+) 0.002 ± 0.0004 M, concentration(L-Glutamate) 0.15 M, kcat 11.6 ± 0.8 s^-1, Ki(Mg2+) 0.043 ± 0.007 M, concentration(ATP) 0.005 M
  - forward direction; inhibited by L-Proline; cofactor Mg2+
  - forward direction; inhibited by 3,4-Dehydroproline; cofactor Mg2+
  - forward direction; inhibited by L-Azetidine 2-carboxylic acid; cofactor Mg2+
  - forward direction; inhibited by L-4-Thioproline; cofactor Mg2+
  - forward direction; cofactor Mg2+; rate law Hill Cooperativity; recombinant; 25 °C; Hill coefficient(L-Glutamate) 0.94 ± 0.09, concentration(unknown compound) 0.00075 mg/ml, S_half(L-Glutamate) 0.019 ± 0.0029 M, concentration(Mg2+) 0.005 M, concentration(L-Glutamate) 0 to 0.4 M, concentration(ATP) 0.005 M, kcat 13.5 ± 0.6 s^-1
Vigna aconitifolia: glutamate 5-kinase (EC 2.7.2.11), P32296. Source: Removal of feedback inhibition of delta 1-pyrroline-5-carboxylate synthetase, a bifunctional enzyme catalyzing the first two steps of proline biosynthesis in plants (PMID 7657626).
  - forward direction; rate law Michaelis-Menten; recombinant; pH 7, 37 °C; Vmax 0.0002217 mol s^-1 g^-1, concentration(L-Glutamate) 0 to 0.05 M, concentration(ATP) 0.01 M, Km(L-Glutamate) 0.0036 M
  - forward direction; rate law Michaelis-Menten; recombinant; pH 7, 37 °C; concentration(ATP) 0 to 0.01 M, Km(ATP) 0.0027 M, concentration(L-Glutamate) 0.05 M
  - forward direction; inhibited by Proline; rate law Competitive inhibition; recombinant; pH 7, 37 °C; concentration(ATP) 0.01 M, IC50(Proline) 0.005 M, concentration(L-Glutamate) 0 to 0.05 M, Ki(Proline) 0.001 M
  - forward direction; rate law Mixed competitive product inhibition; recombinant; pH 7, 37 °C; concentration(L-Glutamate) 0.05 M, concentration(ATP) 0 to 0.01 M, Ki(ADP) 0.0064 M, concentration(ADP) 0 to 0.008 M
  - forward direction
  - forward direction; inhibited by Proline
  - forward direction; inhibited by 3,4-Dehydro-L-proline

Reaction: ATP + L-Glutamate <-> ADP + L-Glutamyl 5-phosphate (SABIO-RK)
Pathways: Arginine and proline metabolism; Biosynthesis of amino acids; Biosynthesis of secondary metabolites; Carbapenem biosynthesis; Metabolic pathways
KEGG Reaction: R00239
MetaNetX Reaction: MNXR100277
Rhea Reaction: 14880
MetaCyc Reaction: GLUTKIN-RXN